Immunity Depletion, Telomere Imbalance, and Cancer-Associated Metabolism Pathway Aberrations in Intestinal Mucosa upon Short-Term Caloric Restriction
Immunity Depletion, Telomere Imbalance, and Cancer-Associated Metabolism Pathway Aberrations in Intestinal Mucosa upon Short-Term Caloric Restriction. Evan Maestri, et al. Cancers (Basel). 2021 Jul;13(13):3180. PMC8267928, F5

Cancer subcellular network and disease functional annotations. (A) A network of 28 proteins based on the functional annotations of the cancer-associated DEGs. (B) The network includes 43 connected and 78 non-connected cancer-associated proteins encoded by DM genes distributed across four cellular compartments: extracellular space, plasma membrane, cytoplasm, nucleus. Top hubs include Ppara (25 downstream targets, 6 upstream targets), Stat1 (17 downstream, 12 upstream), Ppargc1a (12 downstream, 8 upstream), Tlr4 (12 downstream, 1 upstream), Scd1 (10 downstream, 7 upstream), and Nos2 (8 downstream, 13 upstream). These hubs account for 54.1% (131/242) of the edge connectivity.

Possible Homo sapiens genes, matched automatically to the figure's text: NUAK2, STAT1, LAMC2, SUSD2, GUCA2A, NIT2, RRM2, FUT4, GSTA1, GLYAT, TNS4, XRCC5, TFF1, MAOB, PLAUR, ENPP7, TM4SF4, PLEK2, CD37, MUC4, ANXA5, TAP1, MGST2, CEMIP, SPHK2, CYBA, SASS6, CD52, EDN3, IGSF9, UPP1, DDX60, BIN1, HTATIP2, MYADM, SP140, MECOM, XAF1, PUS7, SETBP1, YPEL2, SMPD3, PDGFC, PPARA, ME1, REG3G, RIPK3, MGST1, SORD, AADAC, SPIB, PSMB9, NRG4, CD36, PDK4, TGFBR2, TNFSF13B, SREBF1, ABCA1, GIP, CD53, NOS2, MX2, SMPD2, APOBEC2, TMEM171, RAPGEF1
